RNA-3prime-Uridine-3prime-P (cpd37001) in ModelSEED biochemistry

formula C9H10N2O12P2R, charge -3; SMILES *OP(=O)([O-])OC[C@H]1O[C@@H](n2ccc(=O)[nH]c2=O)[C@H](O)[C@@H]1OP(=O)([O-])[O-]

Synonyms: an [RNA]-3'-uridine-3'-phosphate

MetaCyc RNA-3prime-Uridine-3prime-P

Formed in:
- H2O + RNA-Containing-Uridine <=> H+ + 5Prime-OH-Terminated-RNAs + RNA-3prime-Uridine-3prime-P (rxn43104)
- H2O + RNA-3-Uridine-23-Cyclophosphate <=> H+ + RNA-3prime-Uridine-3prime-P (rxn46593)